Organism: Saccharomyces cerevisiae S288C

Components:
the complex COMA complex (CPX-1187)
IML3 (Inner kinetochore subunit IML3, UniProt P38265)
CHL4 (Inner kinetochore subunit CHL4, UniProt P38907)
MTW1 (Kinetochore-associated protein MTW1, UniProt P39731)
MCM22 (Inner kinetochore subunit MCM22, UniProt P47167)
NKP2 (Inner kinetochore subunit NKP2, UniProt Q06162)
MCM16 (Inner kinetochore subunit MCM16, UniProt Q12262)
NKP1 (Inner kinetochore subunit NKP1, UniProt Q12493)
CTF3 (Inner kinetochore subunit CTF3, UniProt Q12748)

All protein subunits: AME1, CHL4, CTF19, CTF3, IML3, MCM16, MCM21, MCM22, MTW1, NKP1, NKP2, OKP1
Evidence: physical interaction evidence used in manual assertion (ECO:0000353); intact:EBI-975414

Complex: Central kinetochore CTF19 complex
Complex Portal accession: CPX-1156

Present in the central kinetochore, where is appears to play a role in the enhancement of cohesin in the pericentromere. May help to mediate the attachment of the centromere to the mitotic spindle by forming interactions between the microtubule-associated outer kinetochore proteins and the centromere-associated inner kinetochore proteins. The COMA subcomplex proteins (CPX-1187) bind to the inner kinetochore proteins whilst the more peripheral proteins do not. Several of the subunits (IML3, CHL4, CTF19, MCM21, CTF3, MCM16 and MCM22) appear to be non-essential although their absence has a significant role in chromosome segregation in meiosis and more limited effects during mitosis. MTW1 is only present in low levels so may only associate with the complex.

Gene Ontology: kinetochore (GO:0000776); attachment of spindle microtubules to kinetochore (GO:0008608)